xylan degradation locus of Prevotella sp. PINT (PUL0617)
========================================================

Experimentally studied polysaccharide utilization locus (dbCAN-PUL).
Substrate: xylan
Direction: degradation
Organism: Prevotella sp. PINT
Genome: JABKKG010000005.1, 106573-131671
Loci: HPS57_08475-HPS57_08540
Evidence: RNA-Seq
PMID: 33113351
CAZyme families: GH10,GH43_1,GH43_35,GH5_21,GH67
Paper: Distinct Polysaccharide Utilization Determines Interspecies Competition between Intestinal Prevotella spp. 33113351, Cell Host Microbe. 2020 Dec 9;28(6):838-852.e6. doi: 10.1016/j.chom.2020.09.012. Epub 2020 Oct 27.

Prevotella spp. are a dominant bacterial genus within the human gut. Multiple Prevotella spp. co-exist in some individuals, particularly those consuming plant-based diets. Additionally, Prevotella spp. exhibit variability in the utilization of diverse complex carbohydrates. To investigate the relationship between Prevotella competition and diet, we isolated Prevotella species from the mouse gut, analyzed their genomes and transcriptomes in vivo, and performed competition experiments between species in mice. Diverse dominant Prevotella species compete for similar metabolic niches in vivo, which is linked to the upregulation of specific polysaccharide utilization loci (PULs). Complex plant-derived polysaccharides are required for Prevotella spp. expansion, with arabinoxylans having a prominent impact on species abundance. The most dominant Prevotella species encodes a specific tandem-repeat trsusC/D PUL that enables arabinoxylan utilization and is conserved in human Prevotella copri strains, particularly among those consuming a vegan diet. These findings suggest that efficient (arabino)xylan-utilization is a factor contributing to Prevotella dominance.

Genes in order:

HPS57_08475, 1-1929 (-): CAZyme, GH67
HPS57_08480, 2116-3312 (+): SGNH/GDSL hydrolase family protein
HPS57_08485, 3403-4809 (+): transporter, TC 2.A.2.3.2
HPS57_08490, 4806-5933 (+): CAZyme, GH10
HPS57_08495, 6047-7018 (+): CAZyme, GH43_1
HPS57_08500, 7315-9384 (-): CAZyme, GH43_35
HPS57_08505, 9579-10517 (-): hypothetical protein
HPS57_08510, 10546-11811 (-): CAZyme, GH5_21
HPS57_08515, 11946-14096 (-): CAZyme, GH10
HPS57_08520, 14113-15123 (-): DUF1735 domain-containing protein
HPS57_08525, 15190-16992 (-): RagB/SusD family nutrient uptake outer membrane protein
HPS57_08530, 17034-19886 (-): SusC/RagA family TonB-linked outer membrane protein
HPS57_08535, 20016-21965 (-): RagB/SusD family nutrient uptake outer membrane protein
HPS57_08540, 21998-25099 (-): transporter, TC 1.B.14.6.1